RHEA:28883: L-threonine(in) + H(+)(in) = L-threonine(out) + H(+)(out)

Left side:
- L-threonine [L-threonine zwitterion] (inside): CHEBI:57926; formula C4H9NO3, charge 0; SMILES C[C@@H](O)[C@H]([NH3+])C(=O)[O-]
- H(+) [hydron] (inside): CHEBI:15378; formula H, charge 1; SMILES [H+]
Right side:
- L-threonine [L-threonine zwitterion] (outside): CHEBI:57926; formula C4H9NO3, charge 0; SMILES C[C@@H](O)[C@H]([NH3+])C(=O)[O-]
- H(+) [hydron] (outside): CHEBI:15378; formula H, charge 1; SMILES [H+]
Reaction SMILES (left to right): C[C@@H](O)[C@H]([NH3+])C(=O)[O-].[H+]>>C[C@@H](O)[C@H]([NH3+])C(=O)[O-].[H+]
Status: approved, transport across a membrane, chemically balanced.
Cross-references: MetaCyc TRANS-RXN-72

Enzymes curated in Swiss-Prot (53 proteins, 51 organisms):
- Escherichia coli (strain K12): tdcC, Threonine/serine transporter TdcC (P0AAD8; physiological direction right-to-left; experimental; PMID:2115866); thrP, Threonine/serine transporter ThrP (P27837; physiological direction right-to-left; experimental; PMID:37025642)
- Arabidopsis thaliana (Mouse-ear cress): CAT6, Cationic amino acid transporter 6 (Q9LZ20; physiological direction right-to-left; curator inference; PMID:17052324)
- Citrobacter koseri (strain ATCC BAA-895 / CDC 4225-83 / SGSC4696): tdcC, Threonine/serine transporter TdcC (A8AQ08; physiological direction right-to-left; by sequence model)
- Edwardsiella piscicida: tdcC, Threonine/serine transporter TdcC (D0ZE09; physiological direction right-to-left; by sequence model)
- Edwardsiella tarda: tdcC, Threonine/serine transporter TdcC (Q4G4A7; physiological direction right-to-left; by sequence model)
- Enterobacter sp. (strain 638): tdcC, Threonine/serine transporter TdcC (A4WEU1; physiological direction right-to-left; by sequence model)
- Escherichia coli (strain 55989 / EAEC): tdcC, Threonine/serine transporter TdcC (B7LH53; physiological direction right-to-left; by sequence model)
- Escherichia coli (strain ATCC 8739 / DSM 1576 / NBRC 3972 / NCIMB 8545 / WDCM 00012 / Crooks): tdcC, Threonine/serine transporter TdcC (B1IRJ9; physiological direction right-to-left; by sequence model)
- Escherichia coli (strain K12 / DH10B): tdcC, Threonine/serine transporter TdcC (B1XGT1; physiological direction right-to-left; by sequence model)
- Escherichia coli (strain K12 / MC4100 / BW2952): tdcC, Threonine/serine transporter TdcC (C4ZR30; physiological direction right-to-left; by sequence model)
- Escherichia coli (strain SE11): tdcC, Threonine/serine transporter TdcC (B6I491; physiological direction right-to-left; by sequence model)
- Escherichia coli (strain SMS-3-5 / SECEC): tdcC, Threonine/serine transporter TdcC (B1LFL8; physiological direction right-to-left; by sequence model)
- Escherichia coli (strain UTI89 / UPEC): tdcC, Threonine/serine transporter TdcC (Q1R6L7; physiological direction right-to-left; by sequence model)
- Escherichia coli O127:H6 (strain E2348/69 / EPEC): tdcC, Threonine/serine transporter TdcC (B7UJ20; physiological direction right-to-left; by sequence model)
- Escherichia coli O139:H28 (strain E24377A / ETEC): tdcC, Threonine/serine transporter TdcC (A7ZS06; physiological direction right-to-left; by sequence model)
- Escherichia coli O157:H7: tdcC, Threonine/serine transporter TdcC (P0AAD9; physiological direction right-to-left; by sequence model)
- Escherichia coli O157:H7 (strain EC4115 / EHEC): tdcC, Threonine/serine transporter TdcC (B5YS06; physiological direction right-to-left; by sequence model)
- Escherichia coli O17:K52:H18 (strain UMN026 / ExPEC): tdcC, Threonine/serine transporter TdcC (B7NDA4; physiological direction right-to-left; by sequence model)
- Escherichia coli O1:K1 / APEC: tdcC, Threonine/serine transporter TdcC (A1AG28; physiological direction right-to-left; by sequence model)
- Escherichia coli O45:K1 (strain S88 / ExPEC): tdcC, Threonine/serine transporter TdcC (B7MB46; physiological direction right-to-left; by sequence model)
- Escherichia coli O6:H1 (strain CFT073 / ATCC 700928 / UPEC): tdcC, Threonine/serine transporter TdcC (Q8FDC3; physiological direction right-to-left; by sequence model)
- Escherichia coli O6:K15:H31 (strain 536 / UPEC): tdcC, Threonine/serine transporter TdcC (Q0TCY8; physiological direction right-to-left; by sequence model)
- Escherichia coli O7:K1 (strain IAI39 / ExPEC): tdcC, Threonine/serine transporter TdcC (B7NJY3; physiological direction right-to-left; by sequence model)
- Escherichia coli O8 (strain IAI1): tdcC, Threonine/serine transporter TdcC (B7M023; physiological direction right-to-left; by sequence model)
- Escherichia coli O81 (strain ED1a): tdcC, Threonine/serine transporter TdcC (B7N0B7; physiological direction right-to-left; by sequence model)
- Escherichia coli O9:H4 (strain HS): tdcC, Threonine/serine transporter TdcC (A8A4S9; physiological direction right-to-left; by sequence model)
- Escherichia fergusonii (strain ATCC 35469 / DSM 13698 / CCUG 18766 / IAM 14443 / JCM 21226 / LMG 7866 / NBRC 102419 / NCTC 12128 / CDC 0568-73): tdcC, Threonine/serine transporter TdcC (B7LQI2; physiological direction right-to-left; by sequence model)
- Klebsiella pneumoniae subsp. pneumoniae (strain ATCC 700721 / MGH 78578): tdcC, Threonine/serine transporter TdcC (A6TAU9; physiological direction right-to-left; by sequence model)
- Klebsiella variicola (strain 342) (Klebsiella pneumoniae): tdcC, Threonine/serine transporter TdcC (B5XVZ7; physiological direction right-to-left; by sequence model)
- Salmonella agona (strain SL483): tdcC, Threonine/serine transporter TdcC (B5F6Q0; physiological direction right-to-left; by sequence model)
- Salmonella arizonae (strain ATCC BAA-731 / CDC346-86 / RSK2980): tdcC, Threonine/serine transporter TdcC (A9MPR1; physiological direction right-to-left; by sequence model)
- Salmonella choleraesuis (strain SC-B67): tdcC, Threonine/serine transporter TdcC (Q57JL7; physiological direction right-to-left; by sequence model)
- Salmonella dublin (strain CT_02021853): tdcC, Threonine/serine transporter TdcC (B5FHX7; physiological direction right-to-left; by sequence model)
- Salmonella enteritidis PT4 (strain P125109): tdcC, Threonine/serine transporter TdcC (B5QZS1; physiological direction right-to-left; by sequence model)
- Salmonella gallinarum (strain 287/91 / NCTC 13346): tdcC, Threonine/serine transporter TdcC (B5REJ9; physiological direction right-to-left; by sequence model)
- Salmonella heidelberg (strain SL476): tdcC, Threonine/serine transporter TdcC (B4TIX1; physiological direction right-to-left; by sequence model)
- Salmonella newport (strain SL254): tdcC, Threonine/serine transporter TdcC (B4T6B2; physiological direction right-to-left; by sequence model)
- Salmonella paratyphi A (strain AKU_12601): tdcC, Threonine/serine transporter TdcC (B5BGF7; physiological direction right-to-left; by sequence model)
- Salmonella paratyphi A (strain ATCC 9150 / SARB42): tdcC, Threonine/serine transporter TdcC (Q5PCA8; physiological direction right-to-left; by sequence model)
- Salmonella paratyphi B (strain ATCC BAA-1250 / SPB7): tdcC, Threonine/serine transporter TdcC (A9N628; physiological direction right-to-left; by sequence model)
- Salmonella paratyphi C (strain RKS4594): tdcC, Threonine/serine transporter TdcC (C0PZ16; physiological direction right-to-left; by sequence model)
- Salmonella schwarzengrund (strain CVM19633): tdcC, Threonine/serine transporter TdcC (B4TVX7; physiological direction right-to-left; by sequence model)
- Salmonella typhi: thrP, Threonine/serine transporter ThrP (P0A190; physiological direction right-to-left; by similarity)
- Salmonella typhimurium (strain LT2 / SGSC1412 / ATCC 700720): thrP, Threonine/serine transporter ThrP (P0A189; physiological direction right-to-left; by similarity); tdcC, Threonine/serine transporter TdcC (Q8ZLW1; physiological direction right-to-left; by sequence model)
- Shigella boydii serotype 18 (strain CDC 3083-94 / BS512): tdcC, Threonine/serine transporter TdcC (B2U0A0; physiological direction right-to-left; by sequence model)
- Shigella boydii serotype 4 (strain Sb227): tdcC, Threonine/serine transporter TdcC (Q31WR5; physiological direction right-to-left; by sequence model)
- Shigella dysenteriae serotype 1 (strain Sd197): tdcC, Threonine/serine transporter TdcC (Q32BK1; physiological direction right-to-left; by sequence model)
- Shigella flexneri: tdcC, Threonine/serine transporter TdcC (Q83Q28; physiological direction right-to-left; by sequence model)
- Shigella flexneri serotype 5b (strain 8401): tdcC, Threonine/serine transporter TdcC (Q0T0F2; physiological direction right-to-left; by sequence model)
- Shigella sonnei (strain Ss046): tdcC, Threonine/serine transporter TdcC (Q3YXB3; physiological direction right-to-left; by sequence model)
- Yersinia enterocolitica serotype O:8 / biotype 1B (strain NCTC 13174 / 8081): tdcC, Threonine/serine transporter TdcC (A1JIM8; physiological direction right-to-left; by sequence model)

Literature: PMID:8567681, PMID:9148914, PMID:12148530
